Gut-liver indole metabolism
Homo sapiens pathway, WikiPathways WP3627
Classified as: classic metabolic pathway

Dietary tryptophane is metabolised by the gut microbiome to indole and IPA which reaches the human blood system. Indole is further metabolized into indoxyl sulfate which also reached the blood.

Steps of the pathway:
- dietary tryptophan is converted to indole [gut bacteria] (catalysed by tryptophanase)
- indole [gut bacteria] -- indole
- indole [gut bacteria] is converted to IPA [gut bacteria]
- indole -- indole [liver]
- indole [liver] is converted to indoxyl [liver] (catalysed by CYP2E1 [liver])
- indoxyl [liver] is converted to indoxyl sulfate [liver] (catalysed by sulfotransferase [liver])
- indoxyl sulfate [liver] -- indoxyl sulfate
- IPA [gut bacteria] -- IPA

Gene products (1): CYP2E1

Small molecules: indoxyl (CHEBI:17840), IPA (CHEBI:43580), indole (CHEBI:16881), dietary tryptophan (CHEBI:16828), indoxyl sulfate (CHEBI:43355)

Diagram labels: Blood; Food; Gut lumen; Liver; Gut bacteria
References:
- Wikoff WR et al. (2009) Metabolomics analysis reveals large effects of gut microflora on mammalian blood metabolites. Proc Natl Acad Sci U S A. PMID 19234110